Pathway: selenocysteinyl-tRNA(Sec) biosynthesis
Organism: Clostridium botulinum (strain Loch Maree / Type A3)

Class: Aminoacyl-tRNA biosynthesis

Sub-pathway: L-seryl-tRNA(Sec) from L-serine and tRNA(Sec)
Step 1 of 1: Serine--tRNA ligase, gene serS (CLK_3156), UniProt B1L1M0, EC 6.1.1.11
  tRNA(Ser) + L-serine + ATP = L-seryl-tRNA(Ser) + AMP + diphosphate + H(+) [RHEA:12292]
  tRNA(Sec) + L-serine + ATP = L-seryl-tRNA(Sec) + AMP + diphosphate + H(+) [RHEA:42580]
  Location: Cytoplasm
  Function: Catalyzes the attachment of serine to tRNA(Ser). Is also able to aminoacylate tRNA(Sec) with serine, to form the misacylated tRNA L-seryl-tRNA(Sec), which will be further converted into selenocysteinyl-tRNA(Sec).
  Evidence for the pathway: by sequence model

Sub-pathway: selenocysteinyl-tRNA(Sec) from L-seryl-tRNA(Sec) (bacterial route)
Step 1 of 1: L-seryl-tRNA(Sec) selenium transferase, gene selA (CLK_2360), UniProt B1KZQ3, EC 2.9.1.1
  L-seryl-tRNA(Sec) + selenophosphate + H(+) = L-selenocysteinyl-tRNA(Sec) + phosphate [RHEA:22728]
  Cofactors: pyridoxal 5'-phosphate
  Location: Cytoplasm
  Evidence for the pathway: by sequence model
